5-phospho-alpha-D-ribose 1-diphosphate biosynthesis in Streptococcus pneumoniae (strain ATCC BAA-255 / R6)

Class: Metabolic intermediate biosynthesis

Sub-pathway: 5-phospho-alpha-D-ribose 1-diphosphate from D-ribose 5-phosphate (route I)
Step 1 of 1: Ribose-phosphate pyrophosphokinase 1, gene prs1 (spr0028), UniProt P65240, EC 2.7.6.1
  D-ribose 5-phosphate + ATP = 5-phospho-alpha-D-ribose 1-diphosphate + AMP + H(+) [RHEA:15609]
  Cofactors: Mg(2+)
  Location: Cytoplasm
  Function: Involved in the biosynthesis of the central metabolite phospho-alpha-D-ribosyl-1-pyrophosphate (PRPP) via the transfer of pyrophosphoryl group from ATP to 1-hydroxyl of ribose-5-phosphate (Rib-5-P).
  Evidence for the pathway: by sequence model
Step 1 of 1: Putative ribose-phosphate pyrophosphokinase 2, gene prs2 (spr1002), UniProt P65242, EC 2.7.6.1
  D-ribose 5-phosphate + ATP = 5-phospho-alpha-D-ribose 1-diphosphate + AMP + H(+) [RHEA:15609]
  Cofactors: Mg(2+)
  Location: Cytoplasm
  Evidence for the pathway: by sequence model
